Candidate Homo sapiens genes, from OCR of the figure and alias matching: JAK1, JAK3, STAT3, JAK2, TYK2, STAT6, GRB2, GAB2, MYC, IL4, DNMT3B

Caption: In one scenario (right), IL-15 binds to its high affinity IL-15Rα expressed on an antigen-presenting cell and in turn is presented in trans to the IL-2/15Rβγ heterodimer. From there, effector cell activation can proceed via three distinct pathways: one involves JAK-STAT activation with the phosphorylated STAT proteins forming a heterodimer and trafficking to the nucleus for transcriptional activation; a second pathway involves the recruitment of Shc to a phosphorylated site on the IL-2/15Rβ chain followed by activation of Grb2. From there, Grb2 can proceed down a PI3K pathway to phosphorylate Akt, or can bind the guanine nucleotide exchange factor SOS to activate RAS-RAF and ultimately MAPK. Each contributes to effector cell survival and activation.In mast cells (left), IL-15 signals through a unique receptor chain, IL-15RX, to activate the JAK2/STAT5 pathway. IL-15 can also bind to the common γ chain to transmit its signals via Tyk2/STAT6 for initiation of a survival (Bcl-XL) and a Th2 immune response.Therapeutic interventions using anti-IL-15R antibody prevents binding and signaling of IL-15 through its receptor. Pharmacological inhibitors targeting the JAK/STAT pathway prevent activation and translocation of the STAT heterodimer to the nucleus. Finally, proteasomal inhibitors such as bortezomib prevent activation of NF-κB and Myc. Each of these therapies targets IL-15 signaling in malignant cells, but may have consequences for normal cells dependent upon IL-15.
Paper: Molecular Pathways: Interleukin-15 Signaling in Health and in Cancer. Anjali Mishra, et al. Clin Cancer Res. ;20(8):2044-2050. PMC3989546, Figure 1
Pathway figure: Molecular Pathways: Interleukin-15 Signaling in Health and in Cancer
